Tetracycline Action Pathway
Source: PathBank, through Pathway Commons. Organism: Homo sapiens.
Genes (0): 
Small molecules (3): ATP; adenosine 5'-monophosphate; diphosphate(4-)
The pairs below are inferred automatically from reactions and complexes. Any citations are for those, not for the pair itself.

Network:
- ATP is used to produce adenosine 5'-monophosphate, diphosphate(4-).